Left side:
- dCTP [dCTP(4−)]: CHEBI:61481; formula C9H12N3O13P3, charge -4; SMILES Nc1ccn([C@H]2C[C@H](O)[C@@H](COP(=O)([O-])OP(=O)([O-])OP(=O)([O-])[O-])O2)c(=O)n1
- pyruvate: CHEBI:15361; formula C3H3O3, charge -1; SMILES CC(=O)C(=O)[O-]
Right side:
- dCDP [dCDP(3−)]: CHEBI:58593; formula C9H12N3O10P2, charge -3; SMILES Nc1ccn([C@H]2C[C@H](O)[C@@H](COP(=O)([O-])OP(=O)([O-])[O-])O2)c(=O)n1
- phosphoenolpyruvate [phosphonatoenolpyruvate]: CHEBI:58702; formula C3H2O6P, charge -3; SMILES C=C(OP(=O)([O-])[O-])C(=O)[O-]
- H(+) [hydron]: CHEBI:15378; formula H, charge 1; SMILES [H+]
Reaction SMILES (left to right): NC1=NC(=O)N([C@H]2C[C@H](O)[C@@H](COP(=O)([O-])OP(=O)([O-])OP(=O)([O-])[O-])O2)C=C1.CC(=O)C(=O)[O-]>>[H][C@]1(COP(=O)([O-])OP(=O)([O-])[O-])O[C@@]([H])(N2C=CC(N)=NC2=O)C[C@@H]1O.C=C(OP(=O)([O-])[O-])C(=O)[O-].[H+]
Status: approved, chemically balanced.

Literature: PMID:23324382

These participants make up RHEA:56968: dCTP + pyruvate = dCDP + phosphoenolpyruvate + H(+)
Specific form of: a 2'-deoxyribonucleoside 5'-triphosphate + pyruvate = a 2'-deoxyribonucleoside 5'-diphosphate + phosphoenolpyruvate + H(+) (RHEA:56964)
